Delta3,5-Delta2,4-dienoyl-CoA isomerase
KEGG ortholog K12663
Symbol: ECH1
EC: 5.3.3.21

[Pathways]
Peroxisome (map04146)

[Functional classification]
Enzymes > 5. Isomerases > 5.3  Intramolecular oxidoreductases > 5.3.3  Transposing C=C bonds > 5.3.3.21  Delta3,5-Delta2,4-dienoyl-CoA isomerase

[Genes in model organisms]
Homo sapiens (human): ECH1
Mus musculus (house mouse): Ech1
Drosophila melanogaster (fruit fly): CG9577
Caenorhabditis elegans (nematode): F58A6.1, Y25C1A.13
Arabidopsis thaliana (thale cress): DCI1
Rattus norvegicus (rat): Ech1
Danio rerio (zebrafish): ech1
Oryza sativa japonica (Japanese rice): 4327232

[Cross-references]
GO: 0051750

[References]
FitzPatrick DR et al. Isolation and characterization of rat and human cDNAs encoding a novel putative peroxisomal enoyl-CoA hydratase. Genomics 27:457-66 (1995) PMID:7558027
